canavaninosuccinate (cpd22505) in ModelSEED biochemistry

formula C9H15N4O7, charge -1, mass 292.0; SMILES [NH2+]=C(NOCC[C@H]([NH3+])C(=O)[O-])NC(CC(=O)[O-])C(=O)[O-]; InChIKey SGYMGUGIGTWWLU-ROLXFIACSA-M

MetaCyc CANAVANINOSUCCINATE

Formed in:
- ATP + L-Aspartate + O-ureidohomoserine <=> PPi + AMP + H+ + canavaninosuccinate (rxn20795, EC 6.3.4.5)
Consumed in:
- canavaninosuccinate <=> Fumarate + Canavanine (rxn23778, EC 4.3.2.1)